Plasma Cells For Hire: Prior Experience Required
Plasma Cells For Hire: Prior Experience Required. James Hagman, et al. Immunity. ;39(1):89-91. PMC3755473, F1

Naïve (red nuclei) IgM+ and IgG1+ B cells (generated using nuclear transfer-IgG1-ES mice) each respond weakly to challenge by antigen and produce few plasma cells (green nuclei), resulting in limited amounts of specific antibodies. In contrast, antigen-experienced IgG1+ memory B cells (CD38+; blue nucleus) generate plasma cells more efficiently. The authors demonstrate that this is due, in part, to reduced amounts of the transcription factor Bach2 following priming of naïve IgG1+ cells by antigen. Bach2 is not down-regulated similarly in IgM+ memory B cells (not shown). The reduction of Bach2 involves mTOR, which is activated as part of the PI3K-AKT-mTOR signaling pathway, and Foxo1 (not shown). Bach2 represses expression of Blimp-1 (encoded by Prdm1), the master regulator of plasma cell differentiation. In the presence of reduced Bach2, Prdm1 promoters are likely poised (hatched arrow) for activation by signals emanating from antigen engagement of membrane IgG1 and other, yet unidentified cues. Together, these mechanisms turn on Blimp-1 and the plasma cell program.

Text mining of the figure suggests these Homo sapiens genes: BACH2, PRDM1, MTOR
